Protoheme biosynthesis in Rickettsia prowazekii (strain Madrid E)

Class: Porphyrin-containing compound metabolism

Sub-pathway: protoheme from protoporphyrin-IX
Step 1 of 1: Ferrochelatase, gene hemH (RP884), UniProt Q9ZC84, EC 4.98.1.1
  heme b + 2 H(+) = protoporphyrin IX + Fe(2+) [RHEA:22584]
  Location: Cytoplasm
  Function: Catalyzes the ferrous insertion into protoporphyrin IX.
  Evidence for the pathway: by sequence model
